Networks wherein various signaling pathways epigenetically affected by MXC exposure intersect and the relationships between affected molecules
Targeted Genome-Wide Methylation and Gene Expression Analyses Reveal Signaling Pathways Involved in Ovarian Dysfunction after Developmental EDC Exposure in Rats. Aparna Mahakali Zama, et al. Biol Reprod. 2013 Feb;88(2):52. PMC3589238, F6

The networks wherein various signaling pathways epigenetically affected by MXC exposure intersect and the relationships between affected molecules. Molecules are represented as nodes, and the biological relationship between two nodes is represented as an edge (line). All the edges are supported by at least one reference from the literature or from canonical information stored in the Ingenuity Pathways Knowledge Base. Human, mouse, and rat orthologs of a gene are stored as separate objects in the Ingenuity Pathways Knowledge Base but are represented as a single node in the network. Nodes are displayed using various shapes that represent the functional class of the gene product. CP = canonical signaling pathway.

Possible Homo sapiens genes, matched automatically to the figure's text: IGF1R, CP, HRAS, INSR, IGF1, PTEN, PGR, MAX, SMAD2
